# C1a-C2a:S2a+*-*+O0:*-*
KEGG reaction class RC02654 (atom-type changes at the reaction centre, the different atoms and the matched atoms)

Substrate-product pairs:
  Formaldehyde / Dimethyl sulfide

Reactions:
  Dimethyl sulfide + Oxygen + NADH + H+ <=> Methanethiol + Formaldehyde + NAD+ + H2O (R09786)

Orthologs:
  dimethyl-sulfide monooxygenase [EC:1.14.13.131] (K16967)
